Reaction catalysed:
- cytidine(56) in tRNA + S-adenosyl-L-methionine = 2'-O-methylcytidine(56) in tRNA + S-adenosyl-L-homocysteine + H(+)
Rhea reactions: cytidine(56) in tRNA + S-adenosyl-L-methionine = 2'-O-methylcytidine(56) in tRNA + S-adenosyl-L-homocysteine + H(+) (RHEA:42968)

Swiss-Prot proteins (45 in 45 organisms):
- Aeropyrum pernix (strain ATCC 700893 / DSM 11879 / JCM 9820 / NBRC 100138 / K1): APE_2006.1 (Q9YAD3)
- Archaeoglobus fulgidus (strain ATCC 49558 / DSM 4304 / JCM 9628 / NBRC 100126 / VC-16): AF_0751 (O29507)
- Cenarchaeum symbiosum (strain A): CENSYa_1737 (A0RYD1)
- Haloarcula marismortui (strain ATCC 43049 / DSM 3752 / JCM 8966 / VKM B-1809) (Halobacterium marismortui): rrnAC0857 (Q5V3R4)
- Halobacterium salinarum (strain ATCC 29341 / DSM 671 / R1): OE_2117F (B0R434)
- Halobacterium salinarum (strain ATCC 700922 / JCM 11081 / NRC-1) (Halobacterium halobium): VNG_0755C (Q9HRC8)
- Haloquadratum walsbyi (strain DSM 16790 / HBSQ001): HQ_2492A (Q18HD7)
- Hyperthermus butylicus (strain DSM 5456 / JCM 9403 / PLM1-5): Hbut_1137 (A2BLW3)
- Ignicoccus hospitalis (strain KIN4/I / DSM 18386 / JCM 14125): Igni_1123 (A8ABJ8)
- Metallosphaera sedula (strain ATCC 51363 / DSM 5348 / JCM 9185 / NBRC 15509 / TH2): Msed_2278 (A4YJ14)
- Methanobrevibacter smithii (strain ATCC 35061 / DSM 861 / OCM 144 / PS): Msm_0932 (A5ULQ9)
- Methanocaldococcus jannaschii (strain ATCC 43067 / DSM 2661 / JAL-1 / JCM 10045 / NBRC 100440) (Methanococcus jannaschii): MJ1385 (Q58780)
- Methanocella arvoryzae (strain DSM 22066 / NBRC 105507 / MRE50): UNCMA_29220 (Q0W8P0)
- Methanococcoides burtonii (strain DSM 6242 / NBRC 107633 / OCM 468 / ACE-M): Mbur_0256 (Q12Z63)
- Methanococcus aeolicus (strain ATCC BAA-1280 / DSM 17508 / OCM 812 / Nankai-3): Maeo_1410 (A6UWW4)
- Methanococcus maripaludis (strain C5 / ATCC BAA-1333): MmarC5_0153 (A4FW99)
- Methanococcus maripaludis (strain C6 / ATCC BAA-1332): MmarC6_1248 (A9A9N8)
- Methanococcus maripaludis (strain C7 / ATCC BAA-1331): MmarC7_0670 (A6VH11)
- Methanococcus maripaludis (strain DSM 14266 / JCM 13030 / NBRC 101832 / S2 / LL): MMP1425 (Q6LXC7)
- Methanococcus vannielii (strain ATCC 35089 / DSM 1224 / JCM 13029 / OCM 148 / SB): Mevan_0736 (A6UQ70)
- Methanocorpusculum labreanum (strain ATCC 43576 / DSM 4855 / Z): Mlab_0456 (A2SQM4)
- Methanoculleus marisnigri (strain ATCC 35101 / DSM 1498 / JR1): Memar_1522 (A3CVQ1)
- Methanopyrus kandleri (strain AV19 / DSM 6324 / JCM 9639 / NBRC 100938): MK0803 (Q8TX72)
- Methanoregula boonei (strain DSM 21154 / JCM 14090 / 6A8): Mboo_1277 (A7I7T4)
- Methanosarcina acetivorans (strain ATCC 35395 / DSM 2834 / JCM 12185 / C2A): MA_3241 (Q8TL02)
- Methanosarcina barkeri (strain Fusaro / DSM 804): Mbar_A3187 (Q466X1)
- Methanosarcina mazei (strain ATCC BAA-159 / DSM 3647 / Goe1 / Go1 / JCM 11833 / OCM 88) (Methanosarcina frisia): MM_0086 (Q8Q0Q0)
- Methanosphaera stadtmanae (strain ATCC 43021 / DSM 3091 / JCM 11832 / MCB-3): Msp_1167 (Q2NF55)
- Methanospirillum hungatei JF-1 (strain ATCC 27890 / DSM 864 / NBRC 100397 / JF-1): Mhun_2799 (Q2FT21)
- Methanothermobacter thermautotrophicus (strain ATCC 29096 / DSM 1053 / JCM 10044 / NBRC 100330 / Delta H) (Methanobacterium thermoautotrophicum): MTH_1113 (O27185)
- Methanothrix thermoacetophila (strain DSM 6194 / JCM 14653 / NBRC 101360 / PT) (Methanosaeta thermophila): Mthe_1667 (A0B9Q9)
- Natronomonas pharaonis (strain ATCC 35678 / DSM 2160 / CIP 103997 / JCM 8858 / NBRC 14720 / NCIMB 2260 / Gabara) (Halobacterium pharaonis): NP_4110A (Q3IP06)
- Nitrosopumilus maritimus (strain SCM1): Nmar_1606 (A9A624)
- Picrophilus torridus (strain ATCC 700027 / DSM 9790 / JCM 10055 / NBRC 100828 / KAW 2/3): PTO0696 (Q6L171)
- Pyrococcus abyssi (strain GE5 / Orsay): PYRAB15770 (Q9UYD1)
- Pyrococcus furiosus (strain ATCC 43587 / DSM 3638 / JCM 8422 / Vc1): PF0461 (Q8U3K5)
- Pyrococcus horikoshii (strain ATCC 700860 / DSM 12428 / JCM 9974 / NBRC 100139 / OT-3): PH0461 (O58214)
- Saccharolobus solfataricus (strain ATCC 35092 / DSM 1617 / JCM 11322 / P2) (Sulfolobus solfataricus): SSO0267 (Q980M4)
- Staphylothermus marinus (strain ATCC 43588 / DSM 3639 / JCM 9404 / F1): Smar_0917 (A3DN06)
- Sulfolobus acidocaldarius (strain ATCC 33909 / DSM 639 / JCM 8929 / NBRC 15157 / NCIMB 11770): Saci_0653 (Q877H6)
- Sulfurisphaera tokodaii (strain DSM 16993 / JCM 10545 / NBRC 100140 / 7) (Sulfolobus tokodaii): STK_03330 (Q975T9)
- Thermococcus kodakarensis (strain ATCC BAA-918 / JCM 12380 / KOD1) (Pyrococcus kodakaraensis (strain KOD1)): TK0060 (Q5JEG5)
- Thermofilum pendens (strain DSM 2475 / Hrk 5): Tpen_0709 (A1RY31)
- Thermoplasma acidophilum (strain ATCC 25905 / DSM 1728 / JCM 9062 / NBRC 15155 / AMRC-C165): Ta0931 (Q9HJN6)
- Thermoplasma volcanium (strain ATCC 51530 / DSM 4299 / JCM 9571 / NBRC 15438 / GSS1): TV1097 (Q979R3)

This is EC 2.1.1.206, tRNA (cytidine(56)-2'-O)-methyltransferase.
Class: Transferases (EC 2.-.-.-) > Transferring one-carbon groups (EC 2.1.-.-) > Methyltransferases (EC 2.1.1.-)
Comments:
- The archaeal enzyme specifically catalyzes the S-adenosyl-L-methionine dependent 2'-O-ribose methylation of cytidine at position 56 in tRNA transcripts.
